EC 2.7.7.27: glucose-1-phosphate adenylyltransferase

Other names: ADP-glucose diphosphorylase; ADP-glucose pyrophosphorylase; ADP-glucose synthase
Class: Transferases (EC 2.-.-.-) > Transferring phosphorus-containing groups (EC 2.7.-.-) > Nucleotidyltransferases (EC 2.7.7.-)
Reaction catalysed:
- alpha-D-glucose 1-phosphate + ATP + H(+) = ADP-alpha-D-glucose + diphosphate
Rhea reactions: alpha-D-glucose 1-phosphate + ATP + H(+) = ADP-alpha-D-glucose + diphosphate (RHEA:12120)
Pathways recorded on its proteins:
- Glycan biosynthesis; glycogen biosynthesis (286)
- Glycan biosynthesis; starch biosynthesis (33)
- Capsule biogenesis; capsule polysaccharide biosynthesis (12)

Swiss-Prot proteins (319 in 291 organisms):
- Acetivibrio thermocellus (strain ATCC 27405 / DSM 1237 / JCM 9322 / NBRC 103400 / NCIMB 10682 / NRRL B-4536 / VPI 7372) (Clostridium thermocellum): glgC (A3DK82)
- Acidothermus cellulolyticus (strain ATCC 43068 / DSM 8971 / 11B): glgC (A0LVY3)
- Actinobacillus succinogenes (strain ATCC 55618 / DSM 22257 / CCUG 43843 / 130Z): glgC (A6VP17)
- Agrobacterium fabrum (strain C58 / ATCC 33970) (Agrobacterium tumefaciens (strain C58)): glgC (Q8U8L5)
- Agrobacterium tumefaciens: glgC (P39669)
- Albidiferax ferrireducens (strain ATCC BAA-621 / DSM 15236 / T118) (Rhodoferax ferrireducens): glgC (Q221N8)
- Aliivibrio fischeri (strain ATCC 700601 / ES114) (Vibrio fischeri): glgC (Q5DZC0)
- Aliivibrio fischeri (strain MJ11) (Vibrio fischeri): glgC (B5EUW3)
- Alkalilimnicola ehrlichii (strain ATCC BAA-1101 / DSM 17681 / MLHE-1): glgC1 (Q0AAX8), glgC2 (Q0AA25)
- Alteromonas mediterranea (strain DSM 17117 / CIP 110805 / LMG 28347 / Deep ecotype): glgC (B4RS18)
- Anaeromyxobacter dehalogenans (strain 2CP-C): glgC (Q2IM42)
- Anaeromyxobacter dehalogenans (strain ATCC BAA-258 / DSM 21875 / 2CP-1): glgC (B8J7Y5)
- Anaeromyxobacter sp. (strain Fw109-5): glgC (A7H6H5)
- Anaeromyxobacter sp. (strain K): glgC (B4ULA3)
- Arabidopsis thaliana (Mouse-ear cress): ADG2 (P55229), APL2 (P55230), APL3 (P55231), At2g21590 (Q9SIK1), APS1 (P55228)
- Aromatoleum aromaticum (strain DSM 19018 / LMG 30748 / EbN1) (Azoarcus sp. (strain EbN1)): glgC (Q5NXZ4)
- Arthrobacter sp. (strain FB24): glgC (A0JWV0)
- Azoarcus olearius: glgC (A1K6F9)
- Bacillus anthracis: glgC (Q81K83)
- Bacillus caldolyticus: glgC (P30522)
- Bacillus cereus (strain ATCC 10987 / NRS 248): glgC (Q72YJ4)
- Bacillus cereus (strain ATCC 14579 / DSM 31 / CCUG 7414 / JCM 2152 / NBRC 15305 / NCIMB 9373 / NCTC 2599 / NRRL B-3711): glgC (Q816G7)
- Bacillus cereus (strain Q1): glgC (B9J2G7)
- Bacillus cereus (strain ZK / E33L): glgC (Q632H2)
- Bacillus cytotoxicus (strain DSM 22905 / CIP 110041 / 391-98 / NVH 391-98): glgC (A7GUA0)
- Bacillus licheniformis (strain ATCC 14580 / DSM 13 / JCM 2505 / CCUG 7422 / NBRC 12200 / NCIMB 9375 / NCTC 10341 / NRRL NRS-1264 / Gibson 46): glgC (Q65FS5)
- Bacillus mycoides (strain KBAB4) (Bacillus weihenstephanensis): glgC (A9VM89)
- Bacillus subtilis (strain 168): glgC (P39122)
- Bacillus thuringiensis (strain Al Hakam): glgC (A0RK86)
- Bacillus thuringiensis subsp. konkukian (strain 97-27): glgC (Q6HC16)
- Beta vulgaris (Sugar beet): AGPS1 (P55233), AGPB1 (P55232)
- Bifidobacterium adolescentis (strain ATCC 15703 / DSM 20083 / NCTC 11814 / E194a): glgC (A1A1B4)
- Bifidobacterium animalis subsp. lactis (strain AD011): glgC (B8DUN4)
- Bifidobacterium longum (strain DJO10A): glgC (B3DSC7)
- Bifidobacterium longum (strain NCC 2705): glgC (Q8G5Y5)
- Bifidobacterium longum subsp. infantis (strain ATCC 15697 / DSM 20088 / JCM 1222 / NCTC 11817 / S12): glgC (B7GS87)
- Bradyrhizobium diazoefficiens (strain JCM 10833 / BCRC 13528 / IAM 13628 / NBRC 14792 / USDA 110): glgC (Q89G87)
- Brassica napus (Rape): AGPS1 (Q9M462)
- Cereibacter sphaeroides (strain ATCC 17023 / DSM 158 / JCM 6121 / CCUG 31486 / LMG 2827 / NBRC 12203 / NCIMB 8253 / ATH 2.4.1.) (Rhodobacter sphaeroides): glgC (Q9RNH7)
- Cereibacter sphaeroides (strain ATCC 17025 / ATH 2.4.3) (Rhodobacter sphaeroides): glgC (A4WRM1)
- Cereibacter sphaeroides (strain ATCC 17029 / ATH 2.4.9) (Rhodobacter sphaeroides): glgC (A3PJX6)
- Clostridioides difficile (strain 630) (Peptoclostridium difficile): glgC (Q18A75)
- Clostridium acetobutylicum (strain ATCC 824 / DSM 792 / JCM 1419 / IAM 19013 / LMG 5710 / NBRC 13948 / NRRL B-527 / VKM B-1787 / 2291 / W): glgC (Q97GX8)
- Clostridium beijerinckii (strain ATCC 51743 / NCIMB 8052) (Clostridium acetobutylicum): glgC (A6M331)
- Clostridium botulinum (strain Alaska E43 / Type E3): glgC (B2V046)
- Clostridium botulinum (strain Eklund 17B / Type B): glgC (B2TR25)
- Clostridium kluyveri (strain ATCC 8527 / DSM 555 / NBRC 12016 / NCIMB 10680 / K1): glgC (A5N2Y9)
- Clostridium novyi (strain NT): glgC (A0Q3I7)
- Clostridium perfringens (strain 13 / Type A): glgC (Q8XP97)
- Clostridium perfringens (strain SM101 / Type A): glgC (Q0SWS5)
- Corynebacterium aurimucosum (strain ATCC 700975 / DSM 44827 / CIP 107346 / CN-1) (Corynebacterium nigricans): glgC (C3PFJ1)
- Corynebacterium diphtheriae (strain ATCC 700971 / NCTC 13129 / Biotype gravis): glgC (Q6NHY8)
- Corynebacterium efficiens (strain DSM 44549 / YS-314 / AJ 12310 / JCM 11189 / NBRC 100395): glgC (Q8FQE4)
- Corynebacterium glutamicum (strain ATCC 13032 / DSM 20300 / JCM 1318 / BCRC 11384 / CCUG 27702 / LMG 3730 / NBRC 12168 / NCIMB 10025 / NRRL B-2784 / 534): glgC (Q8NRD4)
- Corynebacterium glutamicum (strain R): glgC (A4QD83)
- Corynebacterium jeikeium (strain K411): glgC (Q4JUF1)
- Corynebacterium kroppenstedtii (strain DSM 44385 / JCM 11950 / CIP 105744 / CCUG 35717): glgC (C4LHU9)
- Crocosphaera subtropica (strain ATCC 51142 / BH68) (Cyanothece sp. (strain ATCC 51142)): glgC (B1WT08)
- Cronobacter sakazakii (strain ATCC BAA-894) (Enterobacter sakazakii): glgC (A7MGF4)
- Cutibacterium acnes (strain DSM 16379 / KPA171202) (Propionibacterium acnes): glgC (Q6AA20)
- Cyanothece sp. (strain PCC 7425 / ATCC 29141): glgC (B8HM61)
- Dechloromonas aromatica (strain RCB): glgC (Q47II9)
- Deinococcus deserti (strain DSM 17065 / CIP 109153 / LMG 22923 / VCD115): glgC (C1CV18)
- Deinococcus geothermalis (strain DSM 11300 / CIP 105573 / AG-3a): glgC (Q1J021)
- Deinococcus radiodurans (strain ATCC 13939 / DSM 20539 / JCM 16871 / CCUG 27074 / LMG 4051 / NBRC 15346 / NCIMB 9279 / VKM B-1422 / R1): glgC (Q9RTR7)
- Desulfitobacterium hafniense (strain DSM 10664 / DCB-2): glgC (B8G1G5)
- Desulfitobacterium hafniense (strain Y51): glgC (Q24VW5)
- Desulforamulus reducens (strain ATCC BAA-1160 / DSM 100696 / MI-1) (Desulfotomaculum reducens): glgC (A4J4I2)
- Enterobacter sp. (strain 638): glgC (A4WFL3)
- Escherichia coli (strain 55989 / EAEC): glgC (B7L4W0)
- Escherichia coli (strain ATCC 8739 / DSM 1576 / NBRC 3972 / NCIMB 8545 / WDCM 00012 / Crooks): glgC (B1IP34)
- Escherichia coli (strain K12 / DH10B): glgC (B1X775)
- Escherichia coli (strain K12 / MC4100 / BW2952): glgC (C4ZVY0)
- Escherichia coli (strain K12): glgC (P0A6V1)
- Escherichia coli (strain SE11): glgC (B6I2Z6)
- Escherichia coli (strain SMS-3-5 / SECEC): glgC (B1LI91)
- Escherichia coli (strain UTI89 / UPEC): glgC (Q1R5J6)
- Escherichia coli O127:H6 (strain E2348/69 / EPEC): glgC (B7UKY7)
- Escherichia coli O139:H28 (strain E24377A / ETEC): glgC (A7ZSW3)
- Escherichia coli O157:H7: glgC (P0A6V3)
- Escherichia coli O157:H7 (strain EC4115 / EHEC): glgC (B5YUI6)
- Escherichia coli O17:K52:H18 (strain UMN026 / ExPEC): glgC (B7NE40)
- Escherichia coli O45:K1 (strain S88 / ExPEC): glgC (B7MDR5)
- Escherichia coli O6:H1 (strain CFT073 / ATCC 700928 / UPEC): glgC (P0A6V2)
- Escherichia coli O6:K15:H31 (strain 536 / UPEC): glgC (Q0TC29)
- Escherichia coli O7:K1 (strain IAI39 / ExPEC): glgC (B7NMJ5)
- Escherichia coli O8 (strain IAI1): glgC (B7M2J3)
- Escherichia coli O81 (strain ED1a): glgC (B7N1M2)
- Escherichia coli O9:H4 (strain HS): glgC (A8A5P0)
- Escherichia fergusonii (strain ATCC 35469 / DSM 13698 / CCUG 18766 / IAM 14443 / JCM 21226 / LMG 7866 / NBRC 102419 / NCTC 12128 / CDC 0568-73): glgC (B7LSE1)
- Exiguobacterium artemiae (strain DSM 17290 / CCUG 55495 / CIP 109462 / JCM 13490 / 255-15) (Exiguobacterium sibiricum): glgC (B1YK68)
- Fervidobacterium nodosum (strain ATCC 35602 / DSM 5306 / Rt17-B1): glgC (A7HN65)
- Francisella philomiragia subsp. philomiragia (strain ATCC 25017 / CCUG 19701 / FSC 153 / O#319-036): glgC (B0TZI3)
- Francisella tularensis subsp. holarctica (strain FTNF002-00 / FTA): glgC (A7NAI4)
- Francisella tularensis subsp. holarctica (strain LVS): glgC (Q2A4U5)
- Francisella tularensis subsp. holarctica (strain OSU18): glgC (Q0BN65)
- Francisella tularensis subsp. mediasiatica (strain FSC147): glgC (B2SFM9)
- Francisella tularensis subsp. novicida (strain ATCC 15482 / CCUG 33449 / U112): glgC (A0Q595)
- Francisella tularensis subsp. tularensis (strain WY96-3418): glgC (A4IZK0)
- Frankia alni (strain DSM 45986 / CECT 9034 / ACN14a): glgC (Q0RH38)
- Frankia casuarinae (strain DSM 45818 / CECT 9043 / HFP020203 / CcI3): glgC (Q2JCE9)
- Fusobacterium nucleatum subsp. nucleatum (strain ATCC 25586 / DSM 15643 / BCRC 10681 / CIP 101130 / JCM 8532 / KCTC 2640 / LMG 13131 / VPI 4355): glgC (Q8RF63)
- Gemmatimonas aurantiaca (strain DSM 14586 / JCM 11422 / NBRC 100505 / T-27): glgC (C1ACL9)
- Geobacillus stearothermophilus (Bacillus stearothermophilus): glgC (O08326)
- Geobacillus thermodenitrificans (strain NG80-2): glgC (A4IS22)
- Geobacter metallireducens (strain ATCC 53774 / DSM 7210 / GS-15): glgC (Q39RY8)
- Gloeothece citriformis (strain PCC 7424) (Cyanothece sp. (strain PCC 7424)): glgC (B7KDB8)
- Granulibacter bethesdensis (strain ATCC BAA-1260 / CGDNIH1): glgC (Q0BPL4)
- Haemophilus influenzae (strain 86-028NP): glgC (Q4QK69)
- Haemophilus influenzae (strain ATCC 51907 / DSM 11121 / KW20 / Rd): glgC (P43796)
- Halalkalibacterium halodurans (strain ATCC BAA-125 / DSM 18197 / FERM 7344 / JCM 9153 / C-125) (Bacillus halodurans): glgC (Q9KDX4)
- Histophilus somni (strain 129Pt) (Haemophilus somnus): glgC (Q0I3H9)
- Histophilus somni (strain 2336) (Haemophilus somnus): glgC (B0UU87)
- Hordeum vulgare (Barley): P30524, P55239, P55238
- Hydrogenovibrio crunogenus (strain DSM 25203 / XCL-2) (Thiomicrospira crunogena): glgC (Q31IB9)
- Jannaschia sp. (strain CCS1): glgC (Q28MN1)
- Klebsiella pneumoniae subsp. pneumoniae (strain ATCC 700721 / MGH 78578): glgC (A6TF49)
- Klebsiella variicola (strain 342) (Klebsiella pneumoniae): glgC (B5XTQ9)
- Kocuria rhizophila (strain ATCC 9341 / DSM 348 / NBRC 103217 / DC2201): glgC (B2GHR6)
- Koribacter versatilis (strain Ellin345): glgC (Q1ISX7)
- Lachnospira eligens (strain ATCC 27750 / DSM 3376 / VPI C15-48 / C15-B4) (Eubacterium eligens): glgC (C4Z4L8)
- Lacticaseibacillus casei (strain BL23) (Lactobacillus casei): glgC (B3W9A3)
- Lacticaseibacillus paracasei (strain ATCC 334 / BCRC 17002 / CCUG 31169 / CIP 107868 / KCTC 3260 / NRRL B-441) (Lactobacillus paracasei): glgC (Q036S8)
- Lactiplantibacillus plantarum (strain ATCC BAA-793 / NCIMB 8826 / WCFS1) (Lactobacillus plantarum): glgC (Q890J0)
- Lactobacillus acidophilus (strain ATCC 700396 / NCK56 / N2 / NCFM): glgC (Q5FL67)
- Lactococcus lactis subsp. cremoris (strain MG1363): glgC (A2RMB7)
- Lactococcus lactis subsp. cremoris (strain SK11): glgC (Q030T6)
- Lactococcus lactis subsp. lactis (strain IL1403) (Streptococcus lactis): glgC (Q9CHN1)
- Leifsonia xyli subsp. xyli (strain CTCB07): glgC (Q6AF21)
- Ligilactobacillus salivarius (strain UCC118) (Lactobacillus salivarius): glgC (Q1WSM9)
- Mannheimia succiniciproducens (strain KCTC 0769BP / MBEL55E): glgC (Q65TI2)
- Mesorhizobium japonicum (strain LMG 29417 / CECT 9101 / MAFF 303099) (Mesorhizobium loti (strain MAFF 303099)): glgC (Q985P3)
- Methylobacillus flagellatus (strain ATCC 51484 / DSM 6875 / VKM B-1610 / KT): glgC (Q1H1K1)
- Methylococcus capsulatus (strain ATCC 33009 / NCIMB 11132 / Bath): glgC (Q608L6)
- Mycobacterium bovis (strain ATCC BAA-935 / AF2122/97): glgC (P64242)
- Mycobacterium bovis (strain BCG / Pasteur 1173P2): glgC (A1KI01)
- Mycobacterium bovis (strain BCG / Tokyo 172 / ATCC 35737 / TMC 1019): glgC (C1AMK7)
- Mycobacterium leprae (strain Br4923): glgC (B8ZQY9)
- Mycobacterium leprae (strain TN): glgC (Q9CCA8)
- Mycobacterium marinum (strain ATCC BAA-535 / M): glgC (B2HS55)
- Mycobacterium sp. (strain MCS): glgC (Q1B4S9)
- Mycobacterium tuberculosis (strain ATCC 25177 / H37Ra): glgC (A5U1R1)
- Mycobacterium tuberculosis (strain ATCC 25618 / H37Rv): glgC (P9WN43)
- Mycobacterium tuberculosis (strain CDC 1551 / Oshkosh): glgC (P9WN42)
- Mycobacterium ulcerans (strain Agy99): glgC (A0PVW7)
- Mycobacteroides abscessus (strain ATCC 19977 / DSM 44196 / CCUG 20993 / CIP 104536 / JCM 13569 / NCTC 13031 / TMC 1543 / L948) (Mycobacterium abscessus): glgC (B1MLL3)
- Mycolicibacterium gilvum (strain PYR-GCK) (Mycobacterium gilvum (strain PYR-GCK)): glgC (A4T8X4)
- Mycolicibacterium paratuberculosis (strain ATCC BAA-968 / K-10) (Mycobacterium paratuberculosis): glgC (Q73WU6)
- Mycolicibacterium smegmatis (strain ATCC 700084 / mc(2)155) (Mycobacterium smegmatis): glgC (A0R2E1)
- Mycolicibacterium vanbaalenii (strain DSM 7251 / JCM 13017 / BCRC 16820 / KCTC 9966 / NRRL B-24157 / PYR-1) (Mycobacterium vanbaalenii): glgC (A1TDM8)
- Mycoplasma mobile (strain ATCC 43663 / 163K / NCTC 11711) (Mesomycoplasma mobile): glgC (Q6KHP5)
- Myxococcus xanthus (strain DK1622): glgC (Q1DC47)
- Nitrosococcus oceani (strain ATCC 19707 / BCRC 17464 / JCM 30415 / NCIMB 11848 / C-107): glgC (Q3JCM9)
- Nitrosomonas europaea (strain ATCC 19718 / CIP 103999 / KCTC 2705 / NBRC 14298): glgC (Q82T88)
- Nitrosospira multiformis (strain ATCC 25196 / NCIMB 11849 / C 71): glgC (Q2YB46)
- Nocardia farcinica (strain IFM 10152): glgC (Q5YQG3)
- Nostoc punctiforme (strain ATCC 29133 / PCC 73102): glgC (B2IUY3)
- Nostoc sp. (strain PCC 7120 / SAG 25.82 / UTEX 2576): glgC (P30521)
- Novosphingobium aromaticivorans (strain ATCC 700278 / DSM 12444 / CCUG 56034 / CIP 105152 / NBRC 16084 / F199): glgC (Q2G7S6)
- Oceanobacillus iheyensis (strain DSM 14371 / CIP 107618 / JCM 11309 / KCTC 3954 / HTE831): glgC (Q8ET56)
- Oryza sativa subsp. japonica (Rice): AGPL1 (Q6AVT2), AGPL2 (Q7G065), AGPL3 (Q688T8), AGPL4 (Q0D7I3), AGPS1 (Q69T99), AGPS2 (P15280)
- Paenarthrobacter aurescens (strain TC1): glgC (A1R6L8)
- Paraburkholderia phymatum (strain DSM 17167 / CIP 108236 / LMG 21445 / STM815) (Burkholderia phymatum): glgC (B2JCH8)
- Paraburkholderia phytofirmans (strain DSM 17436 / LMG 22146 / PsJN) (Burkholderia phytofirmans): glgC (B2T2Z5)
- Paraburkholderia xenovorans (strain LB400): glgC (Q141E6)
- Paracidovorax citrulli (strain AAC00-1) (Acidovorax citrulli): glgC (A1TRG1)
- Parafrankia sp. (strain EAN1pec): glgC (A8KYU3)
- Paramagnetospirillum magneticum (strain ATCC 700264 / AMB-1) (Magnetospirillum magneticum): glgC (Q2W5G1)
- Pasteurella multocida (strain Pm70): glgC (Q9CN92)
- Pectobacterium atrosepticum (strain SCRI 1043 / ATCC BAA-672) (Erwinia carotovora subsp. atroseptica): glgC (Q6CZK2)
- Pectobacterium carotovorum subsp. carotovorum (strain PC1): glgC (C6DH77)
- Photobacterium profundum (strain SS9): glgC (Q6LKA2)
- Picosynechococcus sp. (strain ATCC 27264 / PCC 7002 / PR-6) (Agmenellum quadruplicatum): glgC (B1XLF1)
- Pseudarthrobacter chlorophenolicus (strain ATCC 700700 / DSM 12829 / CIP 107037 / JCM 12360 / KCTC 9906 / NCIMB 13794 / A6) (Arthrobacter chlorophenolicus): glgC (B8H8I4)
- Pseudoalteromonas atlantica (strain T6c / ATCC BAA-1087): glgC1 (Q15U36), glgC2 (Q15RP8)
- Pseudothermotoga lettingae (strain ATCC BAA-301 / DSM 14385 / NBRC 107922 / TMO) (Thermotoga lettingae): glgC (A8F3W8)
- Rhizobium etli (strain ATCC 51251 / DSM 11541 / JCM 21823 / NBRC 15573 / CFN 42): glgC (Q2K486)
- Rhizobium etli (strain CIAT 652): glgC (B3Q000)
- Rhizobium johnstonii (strain DSM 114642 / LMG 32736 / 3841) (Rhizobium leguminosarum bv. viciae): glgC (Q1MBS8)
- Rhizobium leguminosarum bv. trifolii (strain WSM2304): glgC (B5ZQ46)
- Rhizobium meliloti (strain 1021) (Ensifer meliloti) (Sinorhizobium meliloti): glgC (Q92M13)
- Rhizobium rhizogenes (strain K84 / ATCC BAA-868) (Agrobacterium radiobacter): glgC (B9JAA3)
- Rhizobium tropici: glgC (Q9EUT6)
- Rhodococcus erythropolis (strain PR4 / NBRC 100887): glgC (C1A2N3)
- Rhodococcus jostii (strain RHA1): glgC (Q0S3Y4)
- Rhodococcus opacus (strain B4): glgC (C1AZL1)
- Rhodopirellula baltica (strain DSM 10527 / NCIMB 13988 / SH1): glgC (Q7UXF5)
- Rhodopseudomonas palustris (strain ATCC BAA-98 / CGA009): glgC (Q6NCT8)
- Rhodopseudomonas palustris (strain BisA53): glgC (Q07TH7)
- Rhodopseudomonas palustris (strain BisB18): glgC (Q21BQ2)
- Rhodopseudomonas palustris (strain BisB5): glgC (Q13EA6)
- Rhodopseudomonas palustris (strain HaA2): glgC (Q2J307)
- Rhodopseudomonas palustris (strain TIE-1): glgC (B3Q9C1)
- Rhodospirillum rubrum: glgC (Q9ZFN4)
- Rhodospirillum rubrum (strain ATCC 11170 / ATH 1.1.1 / DSM 467 / LMG 4362 / NCIMB 8255 / S1): glgC (Q2RS49)
- Rippkaea orientalis (strain PCC 8801 / RF-1) (Cyanothece sp. (strain PCC 8801)): glgC (B7K5U7)
- Roseobacter denitrificans (strain ATCC 33942 / OCh 114) (Erythrobacter sp. (strain OCh 114)) (Roseobacter denitrificans): glgC (Q165E3)
- Ruminiclostridium cellulolyticum (strain ATCC 35319 / DSM 5812 / JCM 6584 / H10) (Clostridium cellulolyticum): glgC (Q9L385)
- Saccharophagus degradans (strain 2-40 / ATCC 43961 / DSM 17024): glgC (Q21M27)
- Salmonella agona (strain SL483): glgC (B5F8Q2)
- Salmonella arizonae (strain ATCC BAA-731 / CDC346-86 / RSK2980): glgC (A9MMA2)
- Salmonella choleraesuis (strain SC-B67): glgC (Q57IU0)
- Salmonella dublin (strain CT_02021853): glgC (B5FKF5)
- Salmonella enteritidis PT4 (strain P125109): glgC (B5R395)
- Salmonella heidelberg (strain SL476): glgC (B4T868)
- Salmonella newport (strain SL254): glgC (B4SVN3)
- Salmonella paratyphi A (strain AKU_12601): glgC (B5BHI0)
- Salmonella paratyphi A (strain ATCC 9150 / SARB42): glgC (Q5PM08)
- Salmonella paratyphi B (strain ATCC BAA-1250 / SPB7): glgC (A9MTV2)
- Salmonella paratyphi C (strain RKS4594): glgC (C0Q0L0)
- Salmonella schwarzengrund (strain CVM19633): glgC (B4TY87)
- Salmonella typhi: glgC (Q8Z233)
- Salmonella typhimurium (strain LT2 / SGSC1412 / ATCC 700720): glgC (P05415)
- Serratia proteamaculans (strain 568): glgC (A8GKU8)
- Shewanella amazonensis (strain ATCC BAA-1098 / SB2B): glgC (A1S8E8)
- Shewanella baltica (strain OS155 / ATCC BAA-1091): glgC (A3D289)
- Shewanella baltica (strain OS185): glgC (A6WKY5)
- Shewanella baltica (strain OS195): glgC (A9KTJ4)
- Shewanella baltica (strain OS223): glgC (B8EAW7)
- Shewanella frigidimarina (strain NCIMB 400): glgC (Q081Q7)
- Shewanella oneidensis (strain ATCC 700550 / JCM 31522 / CIP 106686 / LMG 19005 / NCIMB 14063 / MR-1): glgC (Q8EGU3)
- Shewanella putrefaciens (strain CN-32 / ATCC BAA-453): glgC (A4Y4U6)
- Shewanella sp. (strain ANA-3): glgC (A0KZD8)
- Shewanella sp. (strain MR-4): glgC (Q0HGJ1)
- Shewanella sp. (strain MR-7): glgC (Q0HST8)
- Shewanella sp. (strain W3-18-1): glgC (A1RLX5)
- Shigella boydii serotype 18 (strain CDC 3083-94 / BS512): glgC (B2U4G2)
- Shigella boydii serotype 4 (strain Sb227): glgC (Q31VJ3)
- Shigella dysenteriae serotype 1 (strain Sd197): glgC (Q32AV5)
- Shigella flexneri: glgC (P0A6V4)
- Shigella flexneri serotype 5b (strain 8401): glgC (Q0SZN4)
- Shigella sonnei (strain Ss046): glgC (Q3YW95)
- Sinorhizobium fredii (strain NBRC 101917 / NGR234): glgC (C3MIS7)
- Solanum lycopersicum (Tomato) (Lycopersicon esculentum): Q42882
- Solanum tuberosum (Potato): AGPS1 (Q00081), AGPS2 (P55242), AGPS3 (P55243), P23509
- Spinacia oleracea (Spinach): P55236, P55235
- Streptococcus agalactiae serotype III (strain NEM316): glgC (Q8E5V7)
- Streptococcus agalactiae serotype Ia (strain ATCC 27591 / A909 / CDC SS700): glgC (Q3K1K4)
- Streptococcus agalactiae serotype V (strain ATCC BAA-611 / 2603 V/R): glgC (Q8E080)
- Streptococcus equi subsp. zooepidemicus (strain H70): glgC (C0MH79)
- Streptococcus gordonii (strain Challis / ATCC 35105 / BCRC 15272 / CH1 / DL1 / V288): glgC (A8AYH2)
- Streptococcus mutans serotype c (strain ATCC 700610 / UA159): glgC (Q8DT53)
- Streptococcus pneumoniae (strain 70585): glgC (C1C7B5)
- Streptococcus pneumoniae (strain ATCC 700669 / Spain 23F-1): glgC (B8ZPW3)
- Streptococcus pneumoniae (strain ATCC BAA-255 / R6): glgC (Q8DPS5)
- Streptococcus pneumoniae (strain CGSP14): glgC (B2IPY6)
- Streptococcus pneumoniae (strain Hungary19A-6): glgC (B1IBQ8)
- Streptococcus pneumoniae (strain JJA): glgC (C1CEA8)
- Streptococcus pneumoniae (strain P1031): glgC (C1CKI5)
- Streptococcus pneumoniae (strain Taiwan19F-14): glgC (C1CRM1)
- Streptococcus pneumoniae serotype 19F (strain G54): glgC (B5E4N4)
- Streptococcus pneumoniae serotype 2 (strain D39 / NCTC 7466): glgC (Q04KG7)
- Streptococcus pneumoniae serotype 4 (strain ATCC BAA-334 / TIGR4): glgC (Q97QS7)
- Streptococcus sanguinis (strain SK36): glgC (A3CM02)
- Streptococcus uberis (strain ATCC BAA-854 / 0140J): glgC (B9DRS6)
- Streptomyces avermitilis (strain ATCC 31267 / DSM 46492 / JCM 5070 / NBRC 14893 / NCIMB 12804 / NRRL 8165 / MA-4680): glgC (Q826D9)
- Streptomyces coelicolor (strain ATCC BAA-471 / A3(2) / M145): glgC (P72394)
- Synechococcus elongatus (strain ATCC 33912 / PCC 7942 / FACHB-805) (Anacystis nidulans R2): glgC (Q31QN4)
- Synechococcus sp. (strain ATCC 27144 / PCC 6301 / SAUG 1402/1) (Anacystis nidulans): glgC (Q5N3K9)
- Synechococcus sp. (strain WH7803): glgC (A5GLA9)
- Synechocystis sp. (strain ATCC 27184 / PCC 6803 / Kazusa): glgC (P52415)
- Teredinibacter turnerae (strain ATCC 39867 / T7901): glgC (C5BQ92)
- Thermodesulfovibrio yellowstonii (strain ATCC 51303 / DSM 11347 / YP87): glgC (B5YIR0)
- Thermomicrobium roseum (strain ATCC 27502 / DSM 5159 / P-2): glgC (B9L1J9)
- Thermosipho africanus (strain TCF52B): glgC (B7IFV2)
- Thermosipho melanesiensis (strain DSM 12029 / CIP 104789 / BI429): glgC (A6LJL4)
- Thermotoga maritima (strain ATCC 43589 / DSM 3109 / JCM 10099 / NBRC 100826 / MSB8): glgC (Q9WY82)
- Thermotoga neapolitana (strain ATCC 49049 / DSM 4359 / NBRC 107923 / NS-E): glgC (B9K6N9)
- Thermotoga petrophila (strain ATCC BAA-488 / DSM 13995 / JCM 10881 / RKU-1): glgC (A5IKI1)
- Thermotoga sp. (strain RQ2): glgC (B1L9R3)
- Thermus caldophilus: glgC (O52049)
- Thermus thermophilus (strain ATCC 27634 / DSM 579 / HB8): glgC (Q5SMC1)
- Thermus thermophilus (strain ATCC BAA-163 / DSM 7039 / HB27): glgC (Q72G72)
- Thiobacillus denitrificans (strain ATCC 25259 / T1): glgC (Q3SH75)
- Trichlorobacter lovleyi (strain ATCC BAA-1151 / DSM 17278 / SZ) (Geobacter lovleyi): glgC (B3E8Z1)
- Trichormus variabilis (strain ATCC 29413 / PCC 7937) (Anabaena variabilis): glgC (Q3MBJ4)
- Triticum aestivum (Wheat): AGA.1 (P12298), AGP-L (P12299), AGA.7 (P12300), AGP-S (P30523)
- Vibrio cholerae serotype O1 (strain ATCC 39315 / El Tor Inaba N16961): glgC1 (Q9KRB5), glgC2 (Q9KLP4)
- Vibrio parahaemolyticus serotype O3:K6 (strain RIMD 2210633): glgC1 (Q87QX6), glgC2 (Q87HX3)
- Vibrio vulnificus (strain CMCP6): glgC1 (Q8DAR1), glgC2 (Q8D7E0)
- Vibrio vulnificus (strain YJ016): glgC1 (Q7MJ49), glgC2 (Q7MEE9)
- Vicia faba (Broad bean) (Faba vulgaris): AGPC (P52416), AGPP (P52417)
- Yersinia pestis: glgC (Q8ZA77)
- Yersinia pestis (strain Pestoides F): glgC (A4TQV0)
- Yersinia pestis bv. Antiqua (strain Antiqua): glgC (Q1C1E1)
- Yersinia pestis bv. Antiqua (strain Nepal516): glgC (Q1CDL5)
- Yersinia pseudotuberculosis serotype I (strain IP32953): glgC (Q664I4)
- Yersinia pseudotuberculosis serotype IB (strain PB1/+): glgC (B2K6F9)
- Yersinia pseudotuberculosis serotype O:1b (strain IP 31758): glgC (A7FNX3)
- Yersinia pseudotuberculosis serotype O:3 (strain YPIII): glgC (B1JHX9)
- Zea mays (Maize): SH2 (P55241), AGP2 (P55234), GLG1 (P55240)
